MNXR103230: Phosphatidylserine decarboxylase (n-C14:0)

Reaction: CO2 + Phosphatidylethanolamine (ditetradecanoyl, n-C14:0) = 2 H(+) + Phosphatidylserine (ditetradecanoyl, n-C14:0)
Mass and charge balanced.

The same reaction in each source database:
- BiGG PSD140 (Phosphatidylserine decarboxylase (n-C14:0)): CO2 CO2 + Phosphatidylethanolamine (ditetradecanoyl, n-C14:0) = H+ + Phosphatidylserine (ditetradecanoyl, n-C14:0)
- VMH PSD140: h + phosphatidylserine (ditetradecanoyl, n-C14:0) => Carbon dioxide + phosphatidylethanolamine (ditetradecanoyl, n-C14:0)
